MNXR114554: 4-alpha-D-[(1->4)-alpha-D-glucano]trehalose glucanohydrolase (trehalose-producing)

Reaction: alpha,alpha-trehalose + Maltodextrin = 1-alpha-D-[(1->4)-alpha-D-Glucosyl](n-1)-alpha-D-glucopyranoside + H2O
Not balanced or not checked.
Compounds:
- alpha,alpha-trehalose (MNXM1364185; chebi:16551), C12H22O11, charge 0, SMILES OC[C@H]1O[C@H](O[C@H]2O[C@H](CO)[C@@H](O)[C@H](O)[C@H]2O)[C@H](O)[C@@H](O)[C@@H]1O
- Maltodextrin (MNXM727734; keggC:C01935), C18H32O16, charge 0, SMILES OC[C@H]1O[C@H](O[C@H]2[C@H](O)[C@@H](O)[C@@H](O[C@H]3[C@H](O)[C@@H](O)C(O)O[C@@H]3CO)O[C@@H]2CO)[C@H](O)[C@@H](O)[C@@H]1O
- 1-alpha-D-[(1->4)-alpha-D-Glucosyl](n-1)-alpha-D-glucopyranoside (MNXM735660; keggC:C06400), C18H32O16, charge 0, SMILES OC[C@H]1O[C@H](O[C@H]2O[C@H](CO)[C@@H](O[C@H]3O[C@H](CO)[C@@H](O)[C@H](O)[C@H]3O)[C@H](O)[C@H]2O)[C@H](O)[C@@H](O)[C@@H]1O
- H2O (WATER; mnx:WATER), H2O, charge 0, SMILES [H]O[H]
EC numbers: 3.2.1.141 (4-alpha-D-{(1->4)-alpha-D-glucano}trehalose trehalohydrolase)

The same reaction in each source database:
- KEGG R11256 (4-alpha-D-[(1->4)-alpha-D-glucano]trehalose glucanohydrolase (trehalose-producing)): 1-alpha-D-[(1->4)-alpha-D-Glucosyl](n-1)-alpha-D-glucopyranoside + H2O <=> alpha,alpha-Trehalose + Maltodextrin
